MNXR206679: reaction in the MetaNetX namespace

Reaction: NADH (MNXM10) + 3,5-dioxo-12(R)-hydroxy-eicosa-8E,10E,14Z-trienoyl-CoA (MNXM1560394) + H(+) (MNXM1) = 3(S),12(R)-dihydroxy-5-oxo-eicosa-8E,10E,14Z-trienoyl-CoA (MNXM1560393) + NAD(+) (MNXM8)
Mass and charge balanced.
Compounds:
- NADH (MNXM10; chebi:57945), C21H27N7O14P2, charge -2, SMILES NC(=O)C1=CN([C@@H]2O[C@H](COP(=O)([O-])OP(=O)([O-])OC[C@H]3O[C@@H](N4C=NC5=C4N=CN=C5N)[C@H](O)[C@@H]3O)[C@@H](O)[C@H]2O)C=CC1
- 3,5-dioxo-12(R)-hydroxy-eicosa-8E,10E,14Z-trienoyl-CoA (MNXM1560394; vmhM:CE5345), C41H60N7O20P3S, charge -4, SMILES CCCCC/C=C/C[C@H](O)/C=C/C=C/CCC(=O)CC(=O)CC(=O)SCCN=C([O-])CCN=C([O-])[C@@H](O)C(C)(C)COP(=O)(O)OP(=O)(O)OC[C@@H]1O[C@H](N2C=NC3=C(N)N=CN=C32)[C@@H](O)[C@H]1OP(=O)([O-])[O-]
- H(+) (MNXM1; mnx:PROTON), H, charge 1, SMILES [H+]
- 3(S),12(R)-dihydroxy-5-oxo-eicosa-8E,10E,14Z-trienoyl-CoA (MNXM1560393; vmhM:CE5344), C41H62N7O20P3S, charge -4, SMILES CCCCC/C=C/C[C@H](O)/C=C/C=C/CCC(=O)C[C@H](O)CC(=O)SCCN=C([O-])CCN=C([O-])[C@@H](O)C(C)(C)COP(=O)(O)OP(=O)(O)OC[C@@H]1O[C@H](N2C=NC3=C(N)N=CN=C32)[C@@H](O)[C@H]1OP(=O)([O-])[O-]
- NAD(+) (MNXM8; chebi:57540), C21H26N7O14P2, charge -1, SMILES NC(=O)C1=CC=C[N+]([C@@H]2O[C@H](COP(=O)([O-])OP(=O)([O-])OC[C@H]3O[C@@H](N4C=NC5=C4N=CN=C5N)[C@H](O)[C@@H]3O)[C@@H](O)[C@H]2O)=C1

The same reaction in each source database:
- VMH RE3338C: Nicotinamide adenine dinucleotide + 3(S),12(R)-dihydroxy-5-oxo-eicosa-8E,10E,14Z-trienoyl-CoA => h + Nicotinamide adenine dinucleotide - reduced + 3,5-dioxo-12(R)-hydroxy-eicosa-8E,10E,14Z-trienoyl-CoA
- VMH RE3338M: Nicotinamide adenine dinucleotide + 3(S),12(R)-dihydroxy-5-oxo-eicosa-8E,10E,14Z-trienoyl-CoA => h + Nicotinamide adenine dinucleotide - reduced + 3,5-dioxo-12(R)-hydroxy-eicosa-8E,10E,14Z-trienoyl-CoA
- VMH RE3338X: Nicotinamide adenine dinucleotide + 3(S),12(R)-dihydroxy-5-oxo-eicosa-8E,10E,14Z-trienoyl-CoA => h + Nicotinamide adenine dinucleotide - reduced + 3,5-dioxo-12(R)-hydroxy-eicosa-8E,10E,14Z-trienoyl-CoA
